MTCH1 (Homo sapiens): relations recorded in Comparative Toxicogenomics Database
Pathway Commons computed the links between genes from records about chemicals. Many just mean that two genes share a chemical or a treatment in the cited papers.

MTCH1 has its expression controlled by NAT10 [PMID 35877022].
MTCH1 is affected by 17beta-estradiol [PMID 23373633]; 4-hydroxyphenyl retinamide [PMID 16570282]; Bisphenol B [PMID 34186270]; CGP 52608 [PMID 28238834]; FR900359 [PMID 37730182]; aristolochic acid A [PMID 33212167]; benzo[a]pyrene [PMID 27901495]; bisphenol A [PMID 29275510]; chloropicrin [PMID 26352163]; disodium selenite [PMID 18175754]; doxorubicin [PMID 29803840]; ivermectin [PMID 32959892]; methyl methanesulfonate [PMID 23649840]; paracetamol [PMID 22230336, 25704631]; perfluorooctanoic acid [PMID 26879310]; sunitinib [PMID 31533062].
MTCH1 is in a complex with RORA.